Regulon: NGR_b22600 regulon
Organism: Rhizobium sp. NGR234
Source: RegPrecise 3
Regulator type: Transcription factor
Regulation mode: repressor
Size: 6 genes in 2 operons
Method: comparative genomics reconstruction; positions are relative to the first gene's start codon
Biological process: Sugar utilization
Regulator family: LacI
Regulator locus tag: NGR_b22600
Regulog: NGR_b22600 - Rhizobiales

Regulated operons:
Operon dctQ-dctM-dctP-garL
  Sites: ATATGTATACGCATACATCC at -154 (score 4.3); CTATGTATGCGCTTACATTC at -88 (score 5.9)
  dctQ (NGR_b22590): C4-dicarboxylate ABC transporter, small permease component
  dctM (NGR_b22580): C4-dicarboxylate ABC transporter, large permease component
  dctP (NGR_b22570): C4-dicarboxylate ABC transporter, periplasmic component
  garL (NGR_b22560): putative aldolase
Operon NGR_b22600-COG3971
  Sites: GAATGTAAGCGCATACATAG at -114 (score 5.9); GGATGTATGCGTATACATAT at -48 (score 4.3)
  NGR_b22600: Transcriptional regulator, LacI family
  COG3971 (NGR_b22610): 2-keto-4-pentenoate hydratase
